A KEGG ortholog group

[Pathways]
Ribosome (map03010)

[Functional classification]
KEGG Orthology (KO) > Brite Hierarchies > Protein families: genetic information processing > Ribosome
Ribosome > Ribosomal proteins > Mitochondria/ Chloroplast > Small subunit
Ribosomal proteins [br01610.html] > Ribosomal proteins in prokaryotes and eukaryotes

The ortholog described above: small ribosomal subunit protein mS75
KEGG ortholog K27351
Symbol: GCD1

[Genes in model organisms]
Arabidopsis thaliana (thale cress): GCD1
Oryza sativa japonica (Japanese rice): 4327965

[References]
Wu JJ et al. Mitochondrial GCD1 dysfunction reveals reciprocal cell-to-cell signaling during the maturation of Arabidopsis female gametes. Dev Cell 23:1043-58 (2012) PMID:23085019
